Regulon: Glycine regulon
Organism: Shewanella sp MR-7
Source: RegPrecise 3
Regulator type: RNA regulatory element
Size: 1 genes in 1 operons
Method: comparative genomics reconstruction; positions are relative to the first gene's start codon
Biological process: Glycine metabolism
Effector: Glycine
Regulator family: RF00504
Regulog: Glycine - Shewanellaceae

Regulated operons:
Operon glyP
  Element: GATGAAGGTAGCAGG... at -391 (score 42.2); GCCTCTGGAGAGACT... at -270 (score 53.6)
  glyP (Shewmr7_3308): Sodium/glycine symporter GlyP
